NIF3 (SGD:S000003189)
GO-CAM causal activity model. Organism: Saccharomyces cerevisiae S288C.

Annotated activities:
- NIF3 has no recorded molecular function [no data found: GO_REF:0000015]
- NIF3 has no recorded biological process [no data found: GO_REF:0000015]
Other statements:
- NIF3 (located in cytoplasm) [direct assay: PMID 17034789]
- NIF3 (located in mitochondrion) [high throughput direct assay: PMID 24769239]